Text mining of the figure suggests these Homo sapiens genes: EGFR, MTOR, PTEN

Caption: Anoikis pathway is a barrier against metastasis and loss of PRP4K triggers anoikis resistance by promoting pro-survival signaling. (A) Anoikis pathway induces cell death (apoptosis) after cell detachment from the ECM (extracellular matrix) to prevent adherent-independent cell growth and attachment. Pro-survival pathways that regulate cell survival and proliferation are terminated once integrins disengage from the ECM. Epithelial growth factor receptor (EGFR) signaling is one such pathway, and detachment triggers EGFR trafficking to the lysosome and its degradation to attenuate of EGFR signaling; a feedback loop that is dependent upon the presence of PRP4K. EGFR degradation consequently results in decreased ERK and PI3K/AKT/mTOR kinase activation to further suppress pro-survival signaling. In addition, PTEN (phosphatase-tensin) acts as a tumour suppressor to inhibit growth by negatively regulating the PI3K/AKT/mTOR pathway. (B) The depletion of PRP4K leads to anoikis resistance and cell survival in xenotransplanted mouse ID8 ovarian carcinoma cells under detached growth conditions. PRP4K depleted ID8 cells disseminate within the peritoneal cavity which then promote anchorage-independent growth and metastasis in the diaphragm and peritoneum. Loss of PRP4K results in impaired degradation of EGFR, which in turn results in sustained ERK and PI3K/AKT kinase activation to promote cell survival and anoikis resistance in PRP4K-depleted cells. Elements of this figure were created with BioRender.com.
Paper: Tinker, Tailor, Tumour Suppressor: The Many Functions of PRP4K. Elias B. Habib, et al. Front Genet. 2022;13:839963. PMC8912934, F3
Pathway figure: Tinker, Tailor, Tumour Suppressor: The Many Functions of PRP4K
